ModelSEED biochemistry: compounds

an inositol-1-phospho-alpha-mannosylinositol-1-phosphoceramide (cpd39234): formula C22H37NO24P2R2, charge -2; SMILES *C(=O)N[C@@H](COP(=O)([O-])O[C@@H]1[C@H](O)[C@H](O)[C@@H](O)[C@H](O)[C@H]1O[C@H]1O[C@H](COP(=O)([O-])O[C@@H]2[C@H](O)[C@H](O)[C@@H](O)[C@H](O)[C@H]2O)[C@@H](O)[C@H](O)[C@@H]1O)[C@@H](*)O; synonyms M(IP)2Cer(2-); inositol phosphomannosyl-alpha-1->6-inositol-1-phospho-N-acylsphingoid base; inositol-1-phospho-6-mannosyl-alpha-1->6-inositol-1-phosphoceramide(2-); ChEBI 166922; reaction: L-1-phosphatidyl-inositols + an alpha-mannosylinositol-1-phosphoceramide <=> an inositol-1-phospho-alpha-mannosylinositol-1-phosphoceramide + a 1,2-diacyl-sn-glycerol (rxn56069)
asc-omegaDeltaC5-CoA (cpd39235): formula C32H48N7O21P3S, charge -4; SMILES C[C@@H]1O[C@@H](OCC/C=C/C(=O)SCCNC(=O)CCNC(=O)[C@H](O)C(C)(C)COP(=O)([O-])OP(=O)([O-])OC[C@H]2O[C@@H](n3cnc4c(N)ncnc43)[C@H](O)[C@@H]2OP(=O)([O-])[O-])[C@H](O)C[C@H]1O; InChIKey POHOGCSKCVODEW-BHXKPVSNSA-J; ChEBI 166969; reaction: O2 + asc-omegaC5-CoA => H2O2 + asc-omegaDeltaC5-CoA (rxn56048)
IC-asc-DeltaC9-CoA (cpd39237): formula C45H61N8O22P3S, charge -4; SMILES C[C@H](CCCC/C=C/C(=O)SCCNC(=O)CCNC(=O)[C@H](O)C(C)(C)COP(=O)([O-])OP(=O)([O-])OC[C@H]1O[C@@H](n2cnc3c(N)ncnc32)[C@H](O)[C@@H]1OP(=O)([O-])[O-])O[C@@H]1O[C@@H](C)[C@H](OC(=O)c2c[nH]c3ccccc23)C[C@H]1O; InChIKey ULAHBGLKYQKMTI-VSHRVGAASA-J; ChEBI 166974; reaction: O2 + IC-asc-C9-CoA => H2O2 + IC-asc-DeltaC9-CoA (rxn56054)
IC-asc-DeltaC7-CoA (cpd39239): formula C43H57N8O22P3S, charge -4; SMILES C[C@H](CC/C=C/C(=O)SCCNC(=O)CCNC(=O)[C@H](O)C(C)(C)COP(=O)([O-])OP(=O)([O-])OC[C@H]1O[C@@H](n2cnc3c(N)ncnc32)[C@H](O)[C@@H]1OP(=O)([O-])[O-])O[C@@H]1O[C@@H](C)[C@H](OC(=O)c2c[nH]c3ccccc23)C[C@H]1O; InChIKey VTPJEYVOLSJKNB-GDHXFCNSSA-J; ChEBI 166977; reaction: O2 + IC-asc-C7-CoA => H2O2 + IC-asc-DeltaC7-CoA (rxn56053)
(8R)-8-hydroxynonanoyl-CoA (cpd39240): formula C30H48N7O18P3S, charge -4; SMILES C[C@@H](O)CCCCCCC(=O)SCCNC(=O)CCNC(=O)[C@H](O)C(C)(C)COP(=O)([O-])OP(=O)([O-])OC[C@H]1O[C@@H](n2cnc3c(N)ncnc32)[C@H](O)[C@@H]1OP(=O)([O-])[O-]; InChIKey HBIUUUAGZIBYQB-JOQFVOQGSA-J; ChEBI 166978; reaction: O2 + (8R)-8-hydroxynonanoyl-CoA => H2O2 + (2E,8R)-8-hydroxynonenoyl-CoA (rxn56047)
(2E,8R)-8-hydroxynonenoyl-CoA (cpd39241): formula C30H46N7O18P3S, charge -4; SMILES C[C@@H](O)CCCC/C=C/C(=O)SCCNC(=O)CCNC(=O)[C@H](O)C(C)(C)COP(=O)([O-])OP(=O)([O-])OC[C@H]1O[C@@H](n2cnc3c(N)ncnc32)[C@H](O)[C@@H]1OP(=O)([O-])[O-]; InChIKey GWQFBUOTIWHOCA-MXZPXWEMSA-J; ChEBI 166979; reaction: O2 + (8R)-8-hydroxynonanoyl-CoA => H2O2 + (2E,8R)-8-hydroxynonenoyl-CoA (rxn56047)
(2E)-heptenoyl-CoA (cpd39242): formula C28H42N7O17P3S, charge -4; SMILES CCCC/C=C/C(=O)SCCNC(=O)CCNC(=O)[C@H](O)C(C)(C)COP(=O)([O-])OP(=O)([O-])OC[C@H]1O[C@@H](n2cnc3c(N)ncnc32)[C@H](O)[C@@H]1OP(=O)([O-])[O-]; InChIKey PWHBHJPLLWGXPL-YSSUZGETSA-J; ChEBI 166980; reaction: O2 + heptanoyl-CoA => H2O2 + (2E)-heptenoyl-CoA (rxn56046)
tigogenin 3-O-beta-D-glucopyranoside (cpd39248): formula C33H54O8, charge 0; SMILES C[C@@H]1CC[C@@]2(OC1)O[C@H]1C[C@H]3[C@@H]4CC[C@H]5C[C@@H](O[C@@H]6O[C@H](CO)[C@@H](O)[C@H](O)[C@H]6O)CC[C@]5(C)[C@H]4CC[C@]3(C)[C@H]1[C@@H]2C; InChIKey ZNEIIZNXGCIAAL-WILLDVSMSA-N; ChEBI 166995; reaction: UDP-glucose + Tigogenin <=> UDP + H+ + tigogenin 3-O-beta-D-glucopyranoside (rxn56064)
tomatidine 3-O-beta-D-glucopyranoside (cpd39249): formula C33H56NO7, charge 1; SMILES C[C@H]1CC[C@]2([NH2+]C1)O[C@H]1C[C@H]3[C@@H]4CC[C@H]5C[C@@H](O[C@@H]6O[C@H](CO)[C@@H](O)[C@H](O)[C@H]6O)CC[C@]5(C)[C@H]4CC[C@]3(C)[C@H]1[C@@H]2C; InChIKey JDRMNHOIHYWSFN-UGSFAPCESA-O; ChEBI 166998; reaction: UDP-glucose + Tomatidine <=> UDP + H+ + tomatidine 3-O-beta-D-glucopyranoside (rxn56065)
an alpha-D-mannosylinositol-1-phosphodihydroceramide (cpd39251): formula C17H29NO16PR2, charge -1; SMILES *C[C@@H](O)[C@H](COP(=O)([O-])O[C@@H]1[C@H](O)[C@H](O)[C@@H](O)[C@H](O)[C@H]1O[C@H]1O[C@H](CO)[C@@H](O)[C@H](O)[C@@H]1O)NC(*)=O; synonyms Man-alpha-1->6-Ins-1-P-DHCer(1-); N-(acyl)-sphingoid base 1-phospho-[(D-mannopyranosyl-alpha-1->6)-1D-myo-inositol](1-); ChEBI 167047; reaction: GDP-mannose + an inositol-1-phosphodihydroceramide <=> GDP + H+ + an alpha-D-mannosylinositol-1-phosphodihydroceramide (rxn56068)
an inositol-1-phospho-D-mannosyl-alpha-1->6-inositol-1-phospho-N-(2-hydroxyacyl)-4R-hydroxysphingoid base (cpd39252): formula C24H42NO26P2R2, charge -1; SMILES *C(=O)C(O)[NH2+][C@@H](COP(=O)([O-])O[C@@H]1[C@H](O)[C@H](O)[C@@H](O)[C@H](O)[C@H]1O[C@H]1O[C@H](COP(=O)([O-])O[C@@H]2[C@H](O)[C@H](O)[C@@H](O)[C@H](O)[C@H]2O)[C@@H](O)[C@H](O)[C@@H]1O)[C@H](O)[C@@H](*)O; synonyms Ins-1-P-Man-alpha-1->6-Ins-1-P-N-(2-hydroxyacyl)-4R-hydroxysphingoid base(2-); N-(2-hydroxyacyl)-4R-hydroxysphingoid base 1-phospho-[(1D-myo-inositol-1-phospho-D-mannopyranosyl-alpha-1->6)-1D-myo-inositol](2-); ChEBI 167049; reaction: H+ + L-1-phosphatidyl-inositols + an alpha-D-mannosylinositol-1-phospho-N-(2-hydroxyacyl)-4R-hydroxysphingoid base <=> an inositol-1-phospho-D-mannosyl-alpha-1->6-inositol-1-phospho-N-(2-hydroxyacyl)-4R-hydroxysphingoid base + a 1,2-diacyl-sn-glycerol (rxn56066)
a D-mannosyl-alpha-1->6-inositol-1-phosphate (cpd39253): formula C12H21O14P, charge -2; SMILES O=P([O-])([O-])O[C@@H]1[C@H](O)[C@H](O)[C@@H](O)[C@H](O)[C@H]1O[C@H]1O[C@H](CO)[C@@H](O)[C@H](O)[C@@H]1O; InChIKey UJXBXUSHOWRLIG-FZUJBOGNSA-L; synonyms Man-alpha-1->6-Ins-1-phosphate(2-); ChEBI 167051; reaction: H2O + an alpha-mannosylinositol-1-phosphoceramide <=> H+ + a D-mannosyl-alpha-1->6-inositol-1-phosphate + an N-acyl-sphingoid base (rxn56071)
alpha-D-mannosyl-di-(inositol-1-phosphate) (cpd39254): formula C18H31O22P2, charge -3; SMILES O=P([O-])([O-])O[C@@H]1[C@H](O)[C@H](O)[C@@H](O)[C@H](O)[C@H]1O[C@H]1O[C@H](COP(=O)([O-])O[C@@H]2[C@H](O)[C@H](O)[C@@H](O)[C@H](O)[C@H]2O)[C@@H](O)[C@H](O)[C@@H]1O; InChIKey DKHMHRQWWQWLAI-JDXLUNHGSA-K; synonyms 1D-myo-inositol 1-phospho-D-mannosyl-alpha-1->6-(1D-myo-inositol-1-phosphate)(3-); Ins-1-P-Man-alpha-1->6-Ins-1-P(3-); ChEBI 167052; reaction: H2O + an inositol phosphomannosyl-alpha-1->6-inositol-1-phospho-N-acyl-4R-hydroxysphinganine <=> H+ + Ceramide II + alpha-D-mannosyl-di-(inositol-1-phosphate) (rxn56072)
1-(9Z,12Z,15Z-octadecatrienoyl)-2-acyl-3-[alpha-D-galactosyl-(1->6)-beta-D-galactosyl]-sn-glycerol (cpd39255): formula C34H55O15R, charge 0; SMILES *C(=O)O[C@H](COC(=O)CCCCCCC/C=C\C/C=C\C/C=C\CC)CO[C@@H]1O[C@H](CO[C@H]2O[C@H](CO)[C@H](O)[C@H](O)[C@H]2O)[C@H](O)[C@H](O)[C@H]1O; ChEBI 167127; reaction: O2 + 2 H+ + 1-(9Z,12Z-octadecadienoyl)-2-acyl-3-[alpha-D-galactosyl-(1->6)-beta-D-galactosyl]-sn-glycerol + 2 reduced [2Fe-2S]-[ferredoxin] <=> 2 H2O + 1-(9Z,12Z,15Z-octadecatrienoyl)-2-acyl-3-[alpha-D-galactosyl-(1->6)-beta-D-galactosyl]-sn-glycerol + 2 oxidized [2Fe-2S]-[ferredoxin] (rxn56102)
1-(9Z,12Z,15Z-octadecatrienoyl)-2-acyl-3-[beta-D-galactosyl]-sn-glycerol (cpd39256): formula C28H45O10R, charge 0; SMILES *C(=O)O[C@H](COC(=O)CCCCCCC/C=C\C/C=C\C/C=C\CC)CO[C@@H]1O[C@H](CO)[C@H](O)[C@H](O)[C@H]1O; ChEBI 167128; reaction: O2 + 2 H+ + 1-(9Z,12Z-octadecadienoyl)-2-acyl-3-[beta-D-galactosyl]-sn-glycerol + 2 reduced [2Fe-2S]-[ferredoxin] <=> 2 H2O + 1-(9Z,12Z,15Z-octadecatrienoyl)-2-acyl-3-[beta-D-galactosyl]-sn-glycerol + 2 oxidized [2Fe-2S]-[ferredoxin] (rxn56103)
1-acyl-2-(9Z,12Z,15Z-octadecatrienoyl)-3-[alpha-D-galactosyl-(1->6)-beta-D-galactosyl]-sn-glycerol (cpd39257): formula C34H55O15R, charge 0; SMILES *C(=O)OC[C@H](CO[C@@H]1O[C@H](CO[C@H]2O[C@H](CO)[C@H](O)[C@H](O)[C@H]2O)[C@H](O)[C@H](O)[C@H]1O)OC(=O)CCCCCCC/C=C\C/C=C\C/C=C\CC; ChEBI 167129; reaction: O2 + 2 H+ + 1-acyl-2-(9Z,12Z-octadecadienoyl)-3-[alpha-D-galactosyl-(1->6)-beta-D-galactosyl]-sn-glycerol + 2 reduced [2Fe-2S]-[ferredoxin] <=> 2 H2O + 1-acyl-2-(9Z,12Z,15Z-octadecatrienoyl)-3-[alpha-D-galactosyl-(1->6)-beta-D-galactosyl]-sn-glycerol + 2 oxidized [2Fe-2S]-[ferredoxin] (rxn56101)
(17E)-cheilanthenediol (cpd39258): formula C25H44O2, charge 0; SMILES C/C(=C\CO)CC[C@@H]1[C@@](C)(O)CCC2[C@@]3(C)CCCC(C)(C)C3CC[C@]21C; InChIKey PDRNQNQJDMLWPU-YBWUIBAASA-N; ChEBI 167131; reaction: H2O + all-E-geranylfarnesol => (17E)-cheilanthenediol (rxn56091)
gypsogenate 28-beta-D-glucoside (cpd39259): formula C36H55O10, charge -1; SMILES CC1(C)CC[C@]2(C(=O)O[C@H]3O[C@H](CO)[C@@H](O)[C@H](O)[C@H]3O)CC[C@]3(C)C(=CC[C@@H]4[C@@]5(C)CC[C@H](O)[C@@](C)(C(=O)[O-])[C@@H]5CC[C@]43C)[C@@H]2C1; InChIKey OKQLTVHTONLCTA-DHXNQODGSA-M; ChEBI 167132; reaction: UDP-glucose + gypsogenate <=> UDP + gypsogenate 28-beta-D-glucoside (rxn56092)
gypsogenin 28-beta-D-glucoside (cpd39260): formula C36H56O9, charge 0; SMILES CC1(C)CC[C@]2(C(=O)O[C@H]3O[C@H](CO)[C@@H](O)[C@H](O)[C@H]3O)CC[C@]3(C)C(=CC[C@@H]4[C@@]5(C)CC[C@H](O)[C@@](C)(C=O)[C@@H]5CC[C@]43C)[C@@H]2C1; InChIKey JGTHNRAJDIUMIQ-UIJKDBGXSA-N; ChEBI 167133; reaction: UDP-glucose + Gypsogenin <=> UDP + gypsogenin 28-beta-D-glucoside (rxn56093)
16alpha-hydroxygypsogenate (cpd39261): formula C30H44O6, charge -2; SMILES CC1(C)CC[C@]2(C(=O)[O-])[C@H](O)C[C@]3(C)C(=CC[C@@H]4[C@@]5(C)CC[C@H](O)[C@@](C)(C(=O)[O-])[C@@H]5CC[C@]43C)[C@@H]2C1; InChIKey NZUXOCGZXRCSGC-DRLBPWGQSA-L; ChEBI 167134; reaction: UDP-glucose + 16alpha-hydroxygypsogenate <=> UDP + 16alpha-hydroxygypsogenate 28-beta-D-glucoside (rxn56094)
16alpha-hydroxygypsogenate 28-beta-D-glucoside (cpd39262): formula C36H55O11, charge -1; SMILES CC1(C)CC[C@]2(C(=O)O[C@H]3O[C@H](CO)[C@@H](O)[C@H](O)[C@H]3O)[C@H](O)C[C@]3(C)C(=CC[C@@H]4[C@@]5(C)CC[C@H](O)[C@@](C)(C(=O)[O-])[C@@H]5CC[C@]43C)[C@@H]2C1; InChIKey HLXPBKFHRUAJIQ-WMNZDZEASA-M; ChEBI 167135; reaction: UDP-glucose + 16alpha-hydroxygypsogenate <=> UDP + 16alpha-hydroxygypsogenate 28-beta-D-glucoside (rxn56094)
quillaic acid 28-beta-D-glucoside (cpd39263): formula C36H56O10, charge 0; SMILES CC1(C)CC[C@]2(C(=O)O[C@@H]3O[C@H](CO)[C@@H](O)[C@H](O)[C@H]3O)[C@H](O)C[C@]3(C)C(=CC[C@@H]4[C@@]5(C)CC[C@H](O)[C@@](C)(C=O)[C@@H]5CC[C@]43C)[C@@H]2C1; InChIKey ZVZVUYATPFOSIP-GTECIAEHSA-N; synonyms 1-O-(3beta,16alpha-dihydroxy-23,28-dioxoolean-12-en-28-yl)-beta-D-glucopyranose; ChEBI 167137; reaction: UDP-glucose + Quillaic acid <=> UDP + quillaic acid 28-beta-D-glucoside (rxn56095)
alpha-D-rhamnosyl-(1->3)-N-acetyl-alpha-D-glucosaminyl-1-diphospho-di-trans,octa-cis-undecaprenol (cpd39265): formula C69H113NO16P2, charge -2; SMILES CC(=O)N[C@H]1[C@@H](OP(=O)([O-])OP(=O)([O-])OC/C=C(/C)CC/C=C(/C)CC/C=C(/C)CC/C=C(/C)CC/C=C(/C)CC/C=C(/C)CC/C=C(/C)CC/C=C(/C)CC/C=C(\C)CC/C=C(\C)CCC=C(C)C)O[C@H](CO)[C@@H](O)[C@@H]1O[C@H]1O[C@H](C)[C@@H](O)[C@H](O)[C@@H]1O; InChIKey ORYXFVQODWYDMG-MZAXECTBSA-L; ChEBI 167141; reaction: Undecaprenyl diphospho N-acetyl-glucosamine + GDP-D-rhamnose <=> GDP + H+ + alpha-D-rhamnosyl-(1->3)-N-acetyl-alpha-D-glucosaminyl-1-diphospho-di-trans,octa-cis-undecaprenol (rxn56098)
alpha-D-rhamnosyl-(1->3)-N-acetyl-alpha-D-galactosaminyl-1-diphospho-di-trans,octa-cis-undecaprenol (cpd39266): formula C69H113NO16P2, charge -2; SMILES CC(=O)N[C@H]1[C@@H](OP(=O)([O-])OP(=O)([O-])OC/C=C(/C)CC/C=C(/C)CC/C=C(/C)CC/C=C(/C)CC/C=C(/C)CC/C=C(/C)CC/C=C(/C)CC/C=C(/C)CC/C=C(\C)CC/C=C(\C)CCC=C(C)C)O[C@H](CO)[C@H](O)[C@@H]1O[C@H]1O[C@H](C)[C@@H](O)[C@H](O)[C@@H]1O; InChIKey ORYXFVQODWYDMG-XITXOAJLSA-L; ChEBI 167142; reaction: GDP-D-rhamnose + N-Acetyl-alpha-D-galactosaminyl-diphospho-ditrans,octacis-undecaprenol <=> GDP + H+ + alpha-D-rhamnosyl-(1->3)-N-acetyl-alpha-D-galactosaminyl-1-diphospho-di-trans,octa-cis-undecaprenol (rxn56097)
1-acyl-2-(9Z,12Z,15Z-octadecatrienoyl)-sn-glycero-3-phosphocholine (cpd39267): formula C27H47NO8PR, charge 0; SMILES *C(=O)OC[C@H](COP(=O)([O-])OCC[N+](C)(C)C)OC(=O)CCCCCCC/C=C\C/C=C\C/C=C\CC; ChEBI 167146; reaction: O2 + 2 H+ + 1-Acyl-2-linoleoyl-sn-glycero-3-phosphocholine + 2 Fe(II)-[cytochrome b5] <=> 2 H2O + 1-acyl-2-(9Z,12Z,15Z-octadecatrienoyl)-sn-glycero-3-phosphocholine + 2 Fe(III)-[cytochrome b5] (rxn56099)